1,6-alpha-D-Mannosyloligosaccharide (cpd12511) in ModelSEED biochemistry

formula C24H41O21R, charge 0, mass 666.0

KEGG C04276, G10509

Formed in:
- beta-D-Mannosylphosphodecaprenol <=> Decaprenol phosphate + 1,6-alpha-D-Mannosyloligosaccharide (rxn15574, EC 2.4.1.199)
Consumed in:
- beta-D-Mannosylphosphodecaprenol + 1,6-alpha-D-Mannosyloligosaccharide <=> H+ + Decaprenol phosphate + 1,6-alpha-D-Mannosyl-1,6-alpha-D-mannosyloligosaccharide (rxn07019, EC 2.4.1.199)
- H2O + 2 1,6-alpha-D-Mannosyloligosaccharide <=> D-Mannose + (Man)1(*)2 (rxn39620)